RHEA:37555: kanosamine-6-phosphate phosphatase

Enzyme classification: EC 3.1.3.92, kanosamine-6-phosphate phosphatase
Equation: D-kanosamine 6-phosphate + H2O = kanosamine + phosphate
Left side:
- D-kanosamine 6-phosphate [3-amino-3-deoxy-6-O-phosphono-D-glucopyranose(1−)]: CHEBI:72748; formula C6H13NO8P, charge -1; SMILES [NH3+][C@H]1[C@H](O)[C@@H](COP(=O)([O-])[O-])OC(O)[C@@H]1O
- H2O [water]: CHEBI:15377; formula H2O, charge 0; SMILES O
Right side:
- kanosamine [3-amino-3-deoxy-D-glucopyranose(1+)]: CHEBI:72732; formula C6H14NO5, charge 1; SMILES [NH3+][C@H]1[C@H](O)[C@@H](CO)OC(O)[C@@H]1O
- phosphate [hydrogenphosphate]: CHEBI:43474; formula HO4P, charge -2; SMILES O=P([O-])([O-])O
Reaction SMILES (left to right): [NH3+][C@H]1[C@H](O)[C@@H](COP(=O)([O-])[O-])OC(O)[C@@H]1O.[H]O[H]>>[NH3+][C@H]1[C@H](O)[C@@H](CO)OC(O)[C@@H]1O.O=P([O-])([O-])O
Status: approved, chemically balanced.
Cross-references: MetaCyc RXN8J2-138; KEGG R10547

Enzymes curated in Swiss-Prot (1 proteins, 1 organisms):
- Bacillus subtilis (strain 168): ntdB, Kanosamine-6-phosphate phosphatase (O07565; experimental; PMID:23586652)

Literature: PMID:23586652
